# Short chain dehydrogenase/reductase family 16C member 6 (gene SDR16C6, UniProt A5PJJ7, BMDBP01283)

Organism: Bos taurus
Type: enzyme
EC: 1.1.1.-

## Associated metabolites
NADP